2,2',3,3',4,4',5-heptachlorobiphenyl
Ursus maritimus, Comparative Toxicogenomics Database, MeSH C541131

2,2',3,3',4,4',5-heptachlorobiphenyl results in increased activity of protein:
- PPARG (PMID 27602593)
